Pathway: LPS lipid A biosynthesis
Organism: Limosilactobacillus fermentum (strain NBRC 3956 / LMG 18251) (Lactobacillus fermentum)

Class: Bacterial outer membrane biogenesis

Member: Bifunctional protein GlmU, gene glmU (LAF_0195), UniProt B2GFE2, EC 2.7.7.23, 2.3.1.157
  alpha-D-glucosamine 1-phosphate + acetyl-CoA = N-acetyl-alpha-D-glucosamine 1-phosphate + CoA + H(+) [RHEA:13725]
  N-acetyl-alpha-D-glucosamine 1-phosphate + UTP + H(+) = UDP-N-acetyl-alpha-D-glucosamine + diphosphate [RHEA:13509]
  Cofactors: Mg(2+)
  Location: Cytoplasm
  Evidence for the pathway: by sequence model
